MNXR155026: N carbamoylsarcosine amidohydrolase

Reaction: N Carbamoylsarcosine + H2O = CO2 + sarcosine + NH4(+)
Not balanced or not checked.
Compounds:
- N Carbamoylsarcosine (MNXM1092286; biggM:Ncarbsar)
- H2O (WATER; mnx:WATER), H2O, charge 0, SMILES [H]O[H]
- CO2 (MNXM13; chebi:16526), CO2, charge 0, SMILES O=C=O
- sarcosine (MNXM300; chebi:57433), C3H7NO2, charge 0, SMILES C[NH2+]CC(=O)[O-]
- NH4(+) (MNXM729302; chebi:28938), H4N, charge 1, SMILES [H][N+]([H])([H])[H]

The same reaction in each source database:
- BiGG CARBSARAH (N carbamoylsarcosine amidohydrolase): CO2 CO2 + Ammonium + Sarcosine C3H7NO2 = 2 H+ + H2O H2O + N Carbamoylsarcosine
